5-methylthiopentylhydroximate (cpd26636) in ModelSEED biochemistry

formula C6H12NOS2, charge -1, mass 179.0; SMILES CSCCCCC([S-])=NO; InChIKey UDHXDZYDFAVOEH-UHFFFAOYSA-M

Synonyms: (Z)-N-hydroxy-5-(methylsulfanyl)pentimidothioate; (E)-N-hydroxy-5-(methylsulfanyl)pentimidothioate; (E)-omega-(methylsulfanyl)pentyl-thiohydroximate; (Z)-omega-(methylsulfanyl)pentyl-thiohydroximate

MetaCyc CPDQT-411

Formed in:
- H2O + 5-methylthiopentylhydroximoyl-cysteinylglycine <=> H+ + L-Serylglycine + 5-methylthiopentylhydroximate (rxn21828, EC 4.4.1.M2)
- H2O + S-5-methylthiopentylhydroximoyl-L-cysteine => NH3 + Pyruvate + H+ + 5-methylthiopentylhydroximate (rxn27041, EC 4.4.1.-)
Consumed in:
- 5-methylthiopentylhydroximate + UDP-GLUCOSE => UDP + 4-Methylthiobutyl-desulfoglucosinolate (rxn27046, EC 2.4.1.195)
- UDP-glucose + 5-methylthiopentylhydroximate => UDP + 4-Methylthiobutyl-desulfoglucosinolate (rxn37539, EC 2.4.1.195)